Relenopride hydrochloride (USAN)
KEGG drug D11221

Properties:
Formula: C24H30ClFN4O4. nHCl

Efficacy:
Laxative, Prokinetic

Targets:
HTR4

Pathways of the targets:
Neuroactive ligand-receptor interaction (hsa04080)
Serotonergic synapse (hsa04726)

Classification:
Target-based classification of drugs > G Protein-coupled receptors > Rhodopsin family > Serotonin > HTR4

Comment:
Chemical structure group: DG02948

Cross-references:
CAS: 1221416-42-7
PubChem: 384585199
